Text mining of the figure suggests these Homo sapiens genes: FGFR3, FGF2, CNP, FRS2, GRB2

Caption: Drugs in development for the treatment of achondroplasia. Depicted is a growth plate chondrocyte. The main targets are FGFR3 ligands, the mutated FGFR3 and its activated downstream MAPK signalling pathway, as well as the NPR‑B receptor. In bold are substances currently in clinical trials (as of November 30, 2019). The complex MAPK pathway which originates from FGFR3, as well the MAPK-inhibitory pathway that originates from NPR‑B activation, are depicted for simplification
Paper: New developments in the management of achondroplasia. Wolfgang Högler, et al. Wien Med Wochenschr. 2020;170(5):104-111. PMC7098936, Fig. 1
Pathway figure: Drugs in development for the treatment of achondroplasia
